Caption: The arginine metabolic pathway and its key inhibitor. Arginine serves as a precursor for nitric oxide and polyamine production and is a critical component of the urea cycle. It is considered a semi‐essential amino acid for tumor growth. Depleting extracellular arginine with ADI‐PEG20 inhibits the growth of ASS1‐deficient tumors, which lack the de novo arginine synthesis pathway
Paper: The Landscape of Cancer Metabolism as a Therapeutic Target. Kenji Ohshima, et al. Pathol Int. 2025 Jun 24;75(8). PMC12379188, F5
Pathway figure: Arginine metabolic pathway and its key inhibitor
